Candidate Homo sapiens genes, from OCR of the figure and alias matching: TRAF6, IFNAR1, IFNAR2, CGAS, TBK1, MAVS, SOCS3, SOCS1, MYD88

Caption: HCV inhibits the innate immune response. HCV proteins can directly inhibit the innate immune response. NS3/4A plays multiple roles in blocking the host innate immune response. It cleaves MAVS on MAM to block the RIG-I signaling pathway and TRIF to inhibit the TLR3 signaling pathway. NS4B can also disrupt TLR3-mediated IFN signaling by inducing the degradation of TRIF via caspase-8. Other HCV proteins had also been shown to regulate and restrict the production of IFNs and their antiviral signaling: E2 induces SOCS1 and SOCS3; NS3/4A sequesters STING to inhibit the activation of TBK1; NS5A sequesters MyD88 to inhibit TLR signaling; and NS5B induces and activates PKR to inhibit the expression of IFNs and ISGs. HCV also usurps the antiviral activity of autophagy and uses it for its own replication. It not only utilizes the autophagic membranes as the sites for its RNA replication and the production of infectious HCV particles, but also manipulates autophagy to regulate type I IFN response by promoting the autophagic degradation of IFNAR1, TNFR1, and TRAF6, important signal transducers for the activation of NF-κB and the expression of pro-inflammatory cytokines. HCV-induced mitophagy also regulates innate immune response by clearing mitochondrial DAMPs, namely mtROS and mtDNA, and damaged mitochondria themselves, which otherwise would activate the cGAS/STING/TBK1 pathway to induce the expression of IFNs. Mitophagy also inhibits premature apoptotic cell death and promotes HCV persistence. RC: HCV RNA replication complex. The mitochondria-associated membrane (MAM) is boxed and enlarged in the inset to reveal the Ca2+ transporter IP3R
Paper: HCV-induced autophagy and innate immunity. Jiyoung Lee, et al. Front Immunol. 2024;15(NA). PMC10874285, F1
Pathway figure: HCV inhibits the innate immune response
